# LYS14 regulon

Organism: Saccharomyces cerevisiae S288c
Source: YEASTRACT+
Targets: 27 genes: 27 with DNA binding evidence, 7 with expression evidence, 7 with both
Sign: positive means that the factor raises the gene's expression

ChIP-exo (direct evidence; Rossi 2021, PMID 33692541). Strain BY4741. Condition: YPD medium, 25.C. Genes bound (27):
LYS2, MRPS9, RTC2, CTP1, LYS14, RTN1, LYS4, IES5, LYS12, RSM25, LYS1, NRE1, ACO2, CPA2, YMR1, PML39, URA5, CUS1, YHM2, LYP1, LYS9, PEX11, PSF3, DIP5, PEX25,
LYS20, LYS21

 (Morris 1991, PMID 2013406). Strain S288c. Genes regulated, sign not stated (1):
LYS2

GFP - wt vs TF mutant (indirect evidence; Chubukov 2012, PMID 22416120). Strain S288c. Condition: lysine depletion. Genes positively regulated (6):
LYS2, LYS4, LYS12, LYS1, LYS9, LYS20

Northern blot - wt vs TF mutant (indirect evidence; Ramos 1988, PMID 3123231). Strain SIGMA1278b. Condition: M.am medium without lysine. Genes positively regulated (2):
LYS1, LYS9

lacZ - wt vs TF mutant (indirect evidence; Becker 1998, PMID 9701810). Strain S288c. Genes regulated, sign not stated (2):
LYS4, LYS21

Systematic name: YDR034C
Product: Lys14p
